MNXR206860: reaction in the MetaNetX namespace

Reaction: N-acetyl-beta-neuraminate + sialyl-T antigen = Deoxyribose + H2O
Not balanced or not checked.
Compounds:
- N-acetyl-beta-neuraminate (MNXM1106047; chebi:58705), C11H18NO9, charge -1, SMILES CC(=O)N[C@H]1[C@H]([C@H](O)[C@H](O)CO)O[C@](O)(C(=O)[O-])C[C@@H]1O
- sialyl-T antigen (MNXM1564095; vmhM:sT_antigen), C25H40N2O18*, charge -1, SMILES [*][C@H]1O[C@H](CO)[C@H](O)[C@H](O[C@@H]2O[C@H](CO)[C@H](O)[C@H](O[C@]3(C(=O)[O-])C[C@H](O)[C@@H](NC(C)=O)C([C@H](O)[C@H](O)CO)O3)[C@H]2O)[C@H]1NC(C)=O
- Deoxyribose (MNXM731179; hmdb:HMDB0003224), C5H10O4, charge 0, SMILES OC[C@@H]1O[C@H](O)C[C@H]1O
- H2O (WATER; mnx:WATER), H2O, charge 0, SMILES [H]O[H]

The same reaction in each source database:
- VMH SIAASE_OGLYCAN2e: Water + disialyl-T antigen => N-acetylneuraminate + sialyl-T antigen
- VMH SIAASE_OGLYCAN2epp: Water + disialyl-T antigen => N-acetylneuraminate + sialyl-T antigen
